Proposed biosynthetic pathway of sex pheromone production in female DBM moths (adapted from [, , ])
A reference gene set for sex pheromone biosynthesis and degradation genes from the diamondback moth, Plutella xylostella, based on genome and transcriptome digital gene expression analyses. Peng He, et al. BMC Genomics. 2017;18:219. PMC5333385, Fig. 2

Candidate Homo sapiens genes, from OCR of the figure and alias matching: FAS, DES, AIR, AR
